Receptor: GABRA4+GABRB3+GABRD
Organism: Homo sapiens

Ligands in cell-cell communication lists:
GABA (made or released through SLC32A1+GAD1): listed by CellPhoneDB v5; Signaling by GABA; ligand-receptor
GABA (made or released through SLC32A1+GAD2): listed by CellPhoneDB v5; Signaling by GABA; ligand-receptor
GABA (made or released through SLC6A1+GAD1): listed by CellPhoneDB v5; Signaling by GABA; ligand-receptor
GABA (made or released through SLC6A1+GAD2): listed by CellPhoneDB v5; Signaling by GABA; ligand-receptor
GABA (made or released through SLC6A11+GAD1): listed by CellPhoneDB v5; Signaling by GABA; ligand-receptor
GABA (made or released through SLC6A11+GAD2): listed by CellPhoneDB v5; Signaling by GABA; ligand-receptor
GABA (made or released through SLC6A12+GAD1): listed by CellPhoneDB v5; Signaling by GABA; ligand-receptor
GABA (made or released through SLC6A12+GAD2): listed by CellPhoneDB v5; Signaling by GABA; ligand-receptor
GABA (made or released through SLC6A13+GAD1): listed by CellPhoneDB v5; Signaling by GABA; ligand-receptor
GABA (made or released through SLC6A13+GAD2): listed by CellPhoneDB v5; Signaling by GABA; ligand-receptor
GABA (made or released through SLC6A6+GAD1): listed by CellPhoneDB v5; Signaling by GABA; ligand-receptor
GABA (made or released through SLC6A6+GAD2): listed by CellPhoneDB v5; Signaling by GABA; ligand-receptor
GABA (made or released through SLC6A8+GAD1): listed by CellPhoneDB v5; Signaling by GABA; ligand-receptor
GABA (made or released through SLC6A8+GAD2): listed by CellPhoneDB v5; Signaling by GABA; ligand-receptor
GAD1+SLC32A1: listed by OmniPath ligrecextra; PMID 23038269, 34417930
GAD1+SLC6A1: listed by OmniPath ligrecextra; PMID 23038269, 34417930
GAD1+SLC6A11: listed by OmniPath ligrecextra; PMID 23038269, 34417930
GAD1+SLC6A12: listed by OmniPath ligrecextra; PMID 23038269, 34417930
GAD1+SLC6A13: listed by OmniPath ligrecextra; PMID 23038269, 34417930
GAD1+SLC6A6: listed by OmniPath ligrecextra; PMID 23038269, 34417930
GAD1+SLC6A8: listed by OmniPath ligrecextra; PMID 23038269, 34417930
GAD2+SLC32A1: listed by OmniPath ligrecextra; PMID 23038269, 34417930
GAD2+SLC6A1: listed by OmniPath ligrecextra; PMID 23038269, 34417930
GAD2+SLC6A11: listed by OmniPath ligrecextra; PMID 23038269, 34417930
GAD2+SLC6A12: listed by OmniPath ligrecextra; PMID 23038269, 34417930
GAD2+SLC6A13: listed by OmniPath ligrecextra; PMID 23038269, 34417930
GAD2+SLC6A6: listed by OmniPath ligrecextra; PMID 23038269, 34417930
GAD2+SLC6A8: listed by OmniPath ligrecextra; PMID 23038269, 34417930
SLC32A1+GAD1: listed by CellChatDB v2; GABA-A signalling; non-protein signaling; PMID 34417930, 23038269
SLC32A1+GAD2: listed by CellChatDB v2; GABA-A signalling; non-protein signaling; PMID 34417930, 23038269
SLC6A1+GAD1: listed by CellChatDB v2; GABA-A signalling; non-protein signaling; PMID 34417930, 23038269
SLC6A1+GAD2: listed by CellChatDB v2; GABA-A signalling; non-protein signaling; PMID 34417930, 23038269
SLC6A11+GAD1: listed by CellChatDB v2; GABA-A signalling; non-protein signaling; PMID 34417930, 23038269
SLC6A11+GAD2: listed by CellChatDB v2; GABA-A signalling; non-protein signaling; PMID 34417930, 23038269
SLC6A12+GAD1: listed by CellChatDB v2; GABA-A signalling; non-protein signaling; PMID 34417930, 23038269
SLC6A12+GAD2: listed by CellChatDB v2; GABA-A signalling; non-protein signaling; PMID 34417930, 23038269
SLC6A13+GAD1: listed by CellChatDB v2; GABA-A signalling; non-protein signaling; PMID 34417930, 23038269
SLC6A13+GAD2: listed by CellChatDB v2; GABA-A signalling; non-protein signaling; PMID 34417930, 23038269
SLC6A6+GAD1: listed by CellChatDB v2; GABA-A signalling; non-protein signaling; PMID 34417930, 23038269
SLC6A6+GAD2: listed by CellChatDB v2; GABA-A signalling; non-protein signaling; PMID 34417930, 23038269
SLC6A8+GAD1: listed by CellChatDB v2; GABA-A signalling; non-protein signaling; PMID 34417930, 23038269
SLC6A8+GAD2: listed by CellChatDB v2; GABA-A signalling; non-protein signaling; PMID 34417930, 23038269